Organism: Bos taurus
Specific function: Strongly inhibits glucose induced insulin release from the pancreas.Completely inhibits catecholamine release from chromaffin cells.Has antibacterial activity against M.luteus. Not active against E.coli.Inhibits catecholamine release from chromaffin cells and noradrenergic neurons by acting as a non-competitive nicotinic cholinergic antagonist (PubMed:9294131 and PubMed:9786174). Displays antibacterial activity against Gram-positive bacteria M.luteus and B.megaterium, and Gram-negative bacteria E.coli, and antifungal activity against a variety of filamentous fungi including A.fumigatus, N.hematococca, F.culmorum, F.oxyporum, T. mentagrophytes and several forms of Candida: C.albicans, C.tropicalis, C.glabrata and C.neoform (PubMed:15723172). Can induce mast cell migration, degranulation and production of cytokines and chemokines (By similarity).Has antibacterial activity against Gram-positive bacteria M.luteus, B.megaterium. Not active against Gram-positive bacteria B.cereus, B.subtilis, S.pyogenes, M.fortuitum, S.aureus and L.monocytogenes and against Gram-negative bacteria E.coli, E.cloacae, S.typhimurium, K.pneumoniae and P.aeruginosa. Possesses antifungal activity against N.crassa, A.fumigatus, A.brassicicola, N.hematococca, F.culmorum and F.oxyporum and against the yeast S.cerevisiae and C.albicans. Inactive against A.benhamiae.Has antifungal activity against N.crassa, A.fumigatus, A.brassicicola, N.hematococca, F.culmorum, F.oxyporum, A.benhamiae, C.neoformans, as well as against yeasts C.albicans, and C.tropicalis. Seems to be inactive against C.glabrata. Interacts with the fungal cell wall, crosses the plasma membrane and accumulates in fungal cells where it inhibits calcineurin activity.Regulates granule biogenesis in endocrine cells by up-regulating the transcription of protease nexin 1 (SERPINE2) via a cAMP-PKA-SP1 pathway. This leads to inhibition of granule protein degradation in the Golgi complex which in turn promotes granule formation (PubMed:21436258).
Domains: Granin (PF01271)

## Associated metabolites
Pancreastatin

## Gene Ontology
Biological process: negative regulation of hormone secretion; mast cell chemotaxis; killing of cells of other organism; negative regulation of insulin secretion; positive regulation of dense core granule biogenesis; defense response to bacterium; negative regulation of protein serine/threonine phosphatase activity; defense response to Gram-negative bacterium; negative regulation of catecholamine secretion; defense response to Gram-positive bacterium; defense response to fungus; regulation of cell adhesion; mast cell degranulation; antimicrobial humoral immune response mediated by antimicrobial peptide; antifungal humoral response; disruption by host of symbiont cell wall; innate immune response; adenylate cyclase-activating adrenergic receptor signaling pathway involved in cardiac muscle relaxation; mast cell activation; negative regulation of angiogenesis
Cellular component: transport vesicle; neuronal dense core vesicle; chromaffin granule; secretory granule; extracellular region; extracellular space
Molecular function: calcium ion binding

## References
PMID 14759560, PMID 1779968, PMID 3755681, PMID 3018587, PMID 3474638, PMID 9074643, PMID 12795588, PMID 1986917, PMID 8243650, PMID 1996343, PMID 1710890, PMID 2756155, PMID 8240272, PMID 8910482, PMID 7535395, PMID 7646465, PMID 9294131, PMID 9786174, PMID 10753865, PMID 10527498, PMID 15723172, PMID 21436258, PMID 9809795, PMID 11451958

Protein: Chromogranin-A (gene CHGA, UniProt P05059, HMDBP14018); also called CgA, Pituitary secretory protein I, SP-I